One carbon pool by folate in Pseudomonas putida
Subsystem of Nogales2020 - Genome-scale metabolic network of Pseudomonas putida (iJN1462) (BioModels BIOMD0000001093), a genome-scale metabolic model of Pseudomonas putida. It holds 14 reactions and 18 genes.
The model assigns no subsystems; reactions are grouped by the KEGG pathway of their KEGG reaction, so a group may be only a fragment of its pathway.

reaction | equation | compartment | EC | gene rule | PMID
DHFR: Dihydrofolate reductase | 7,8-Dihydrofolate + H+ + NADPH <=> NADP+ + 5,6,7,8-Tetrahydrofolate | cytosol | 1.5.1.3 | folA [PP_5132] | -
GARFT: Phosphoribosylglycinamide formyltransferase | 10-Formyltetrahydrofolate + N1-(5-Phospho-D-ribosyl)glycinamide <=> N2-Formyl-N1-(5-phospho-D-ribosyl)glycinamide + H+ + 5,6,7,8-Tetrahydrofolate | cytosol | 2.1.2.2 | purN [PP_1664] | -
GHMT2r: Glycine hydroxymethyltransferase, reversible | L-Serine + 5,6,7,8-Tetrahydrofolate => Glycine + H2O + 5,10-Methylenetetrahydrofolate | cytosol | 2.1.2.1 | glyA-II [PP_0671] or glyA-I [PP_0322] | -
MTHFD: Methylenetetrahydrofolate dehydrogenase (NADP) | 5,10-Methylenetetrahydrofolate + NADP+ <=> 5,10-Methenyltetrahydrofolate + NADPH | cytosol | 1.5.1.5 | folD-I [PP_1945] or folD-II [PP_2265] | -
MTHFC: Methenyltetrahydrofolate cyclohydrolase | H2O + 5,10-Methenyltetrahydrofolate <=> 10-Formyltetrahydrofolate + H+ | cytosol | 3.5.4.9, 1.5.1.15 | folD-II [PP_2265] or folD-I [PP_1945] | -
FMETTRS: Methionyl-tRNA formyltransferase | 10-Formyltetrahydrofolate + L-Methionyl-tRNA (Met) => N-Formylmethionyl-tRNA + H+ + 5,6,7,8-Tetrahydrofolate | cytosol | 2.1.2.9 | fmt [PP_0067] | -
AICART: Phosphoribosylaminoimidazolecarboxamide formyltransferase | 10-Formyltetrahydrofolate + 5-Amino-1-(5-Phospho-D-ribosyl)imidazole-4-carboxamide <=> 5-Formamido-1-(5-phospho-D-ribosyl)imidazole-4-carboxamide + 5,6,7,8-Tetrahydrofolate | cytosol | 2.1.2.3 | purH [PP_4822] | -
FTHFD: Formyltetrahydrofolate deformylase | 10-Formyltetrahydrofolate + H2O => Formate + H+ + 5,6,7,8-Tetrahydrofolate | cytosol | 3.5.1.10 | purU-I [PP_0327] or purU-II [PP_1367] or purU-III [PP_1943] | -
THFAT: Tetrahydrofolate aminomethyltransferase | H2O + 5,10-Methenyltetrahydrofolate => 5-Formyltetrahydrofolate + H+ | cytosol | 2.1.2.10 | glyA-II [PP_0671] or glyA-I [PP_0322] | -
FTHFCL: 5 formethyltetrahydrofolate cyclo ligase | 5-Formyltetrahydrofolate + ATP => ADP + 5,10-Methenyltetrahydrofolate + Phosphate | cytosol | 6.3.3.2 | fau [PP_5203] | -
FOMETRi: Aminomethyltransferase | 5-Formyltetrahydrofolate + H+ => H2O + 5,10-Methenyltetrahydrofolate | cytosol | 2.1.2.10 | gcvT-I [PP_0986] or gcvT-II [PP_5194] | -
MTHFR2: 5,10-methylenetetrahydrofolate reductase (NADH) | 2 H+ + 5,10-Methylenetetrahydrofolate + NADH => 5-Methyltetrahydrofolate + NAD+ | cytosol | 1.5.1.20 | metF [PP_4977] | -
METS: Methionine synthase | 5-Methyltetrahydrofolate + L-Homocysteine => H+ + L-Methionine + 5,6,7,8-Tetrahydrofolate | cytosol | 2.1.1.13 | metE [PP_2698] or metH [PP_2375] | -
TMDS: Thymidylate synthase | DUMP + 5,10-Methylenetetrahydrofolate => 7,8-Dihydrofolate + DTMP | cytosol | 2.1.1.45 | thyA [PP_5141] | -